ent-kaur-16-en-19-al (cpd38988) in ModelSEED biochemistry

formula C20H30O, charge 0; SMILES C=C1C[C@@]23CC[C@H]4[C@@](C)(CCC[C@@]4(C)C=O)[C@@H]2CC[C@H]1C3; InChIKey JCAVDWHQNFTFBW-GNVSMLMZSA-N

ChEBI 15418

Formed in:
- O2 + ent-kaur-16-en-19-ol + reduced [NADPH--hemoprotein reductase] <=> 2 H2O + H+ + ent-kaur-16-en-19-al + oxidized [NADPH--hemoprotein reductase] (rxn49403)
- O2 + 2 H+ + ent-kaur-16-en-19-ol + 2 reduced [2Fe-2S]-[ferredoxin] <=> 2 H2O + ent-kaur-16-en-19-al + 2 oxidized [2Fe-2S]-[ferredoxin] (rxn55075)
Consumed in:
- O2 + ent-kaur-16-en-19-al + reduced [NADPH--hemoprotein reductase] <=> H2O + 2 H+ + Kaurenic acid + oxidized [NADPH--hemoprotein reductase] (rxn48654)
- O2 + H+ + ent-kaur-16-en-19-al + 2 reduced [2Fe-2S]-[ferredoxin] <=> H2O + Kaurenic acid + 2 oxidized [2Fe-2S]-[ferredoxin] (rxn55076)